Pathway figure: Proposed biosynthetic pathway of 17-bromo-30-methyloscillatoxin D and oscillatoxin I
Paper: Oscillatoxin I: A New Aplysiatoxin Derivative, from a Marine Cyanobacterium. Hiroshi Nagai, et al. Toxins (Basel). 2019 Jun;11(6):366. PMC6628398, F3
Possible Mus musculus genes, matched automatically to the figure's text: oh, Br, Och, H20, H8, H2
